OAT (Homo sapiens): relations recorded in Comparative Toxicogenomics Database
Pathway Commons computed the links between genes from records about chemicals. Many just mean that two genes share a chemical or a treatment in the cited papers.

OAT has its expression controlled by FGF2 [PMID 37664457]; NOG [PMID 27188386]; PPARA [PMID 19710929].
OAT is affected by 2,3,7,8-tetrachlorodibenzodioxine [PMID 18061397, 18796159, 19770486, 21215274]; CGP 52608 [PMID 28238834]; Cuprizon [PMID 34122009]; Licochalcone B [PMID 33647349]; N(alpha)-methyl-L-tryptophan [PMID 31054353]; Resveratrol [PMID 23557933]; all-trans-retinoic acid [PMID 33167477]; aristolochic acid A [PMID 33212167]; benzatropine [PMID 34122009]; benzo[a]pyrene [PMID 18061397, 19770486, 27901495]; bisphenol A [PMID 37567409]; cadmium atom [PMID 35301059]; cadmium dichloride [PMID 24527689]; caffeine [PMID 11793227]; cannabidiol [PMID 34122009]; chloropicrin [PMID 26352163]; cobalt dichloride [PMID 17553155]; copper(II) sulfate [PMID 19549813]; crocidolite asbestos [PMID 29523930]; cyclosporin A [PMID 19770486, 25562108, 27989131]; dicrotophos [PMID 28302478]; dorsomorphin [PMID 27188386]; entinostat [PMID 26272509, 27188386]; fenbuconazole [PMID 15942997]; folic acid [PMID 21867686].
OAT is affected by haloperidol [PMID 34122009]; hydrogen peroxide [PMID 20044591]; ivermectin [PMID 32959892]; lead(0) [PMID 28903495]; menadione [PMID 20044591]; panobinostat [PMID 26272509, 27188386]; paracetamol [PMID 11793227, 21420995, 25704631, 33387578]; perfluorooctanoic acid [PMID 26879310]; pirinixic acid [PMID 19710929]; sodium arsenite [PMID 29319823, 34032870]; sunitinib [PMID 31533062]; tanespimycin [PMID 31370342]; teriflunomide [PMID 29427785]; thapsigargin [PMID 22378314]; thioacetamide [PMID 11793227]; trichostatin A [PMID 15901671, 24935251]; tunicamycin [PMID 22378314]; uranium atom [PMID 15672453]; urethane [PMID 28818685]; valproic acid [PMID 15901671, 23179753, 23527032, 24383497, 24935251, 25064622 and 5 more]; vorinostat [PMID 17593366].
OAT is in a complex with RORA.